A KEGG ortholog group

Functional classification
  KEGG Orthology (KO) > Brite Hierarchies > Protein families: genetic information processing > Ribosome biogenesis
  Ribosome biogenesis > Eukaryotic type > Pre-60S particles > Other pre-60S particles

Name of this ortholog: 60S ribosome subunit biogenesis protein NIP7
KEGG ortholog K07565
Symbol: NIP7

Genes in model organisms
  Homo sapiens (human): NIP7
  Mus musculus (house mouse): Nip7
  Drosophila melanogaster (fruit fly): CG7006
  Caenorhabditis elegans (nematode): C43E11.9
  Saccharomyces cerevisiae (budding yeast): NIP7
  Arabidopsis thaliana (thale cress): AT4G15770
  Rattus norvegicus (rat): Nip7
  Danio rerio (zebrafish): nip7
  Schizosaccharomyces pombe (fission yeast): nip7
  Oryza sativa japonica (Japanese rice): 4344241

Cross-references
  COG: COG1374

References
  Zanchin NI and Goldfarb DS. Nip7p interacts with Nop8p, an essential nucleolar protein required for 60S ribosome biogenesis, and the exosome subunit Rrp43p. Mol Cell Biol 19:1518-25 (1999) PMID:9891085
  Morello LG et al. The NIP7 protein is required for accurate pre-rRNA processing in human cells. Nucleic Acids Res 39:648-65 (2011) PMID:20798176
  Morello LG et al. The human nucleolar protein FTSJ3 associates with NIP7 and functions in pre-rRNA processing. PLoS One 6:e29174 (2011) PMID:22195017
